MNXR151865: reaction in the MetaNetX namespace

Reaction: 2 H(+) (MNXM1) + 2-hydroxy-6-(2-hydroxyphenyl)-6-oxo-cis,cis-hexa-2,4-dienoate (MNXM739693) = biphenyl-2,2',3-triol (MNXM3552) + O2 (MNXM735438)
Mass and charge balanced.
Compounds:
- H(+) (MNXM1; mnx:PROTON), H, charge 1, SMILES [H+]
- 2-hydroxy-6-(2-hydroxyphenyl)-6-oxo-cis,cis-hexa-2,4-dienoate (MNXM739693; chebi:79172), C12H8O5, charge -2, SMILES O=C(/C=C\C=C(\O)C(=O)[O-])C1=CC=CC=C1[O-]
- biphenyl-2,2',3-triol (MNXM3552; chebi:28517), C12H10O3, charge 0, SMILES OC1=CC=CC=C1C1=CC=CC(O)=C1O
- O2 (MNXM735438; chebi:15379), O2, charge 0, SMILES O=O
EC numbers: 1.13.11.-

The same reaction in each source database:
- KEGG R05411: 2,2',3-Trihydroxybiphenyl + Oxygen <=> 2-Hydroxy-6-oxo-6-(2-hydroxyphenyl)-hexa-2,4-dienoate
- Rhea 42464: biphenyl-2,2',3-triol + O2 = 2-hydroxy-6-(2-hydroxyphenyl)-6-oxo-cis,cis-hexa-2,4-dienoate + 2 H(+)
